Listeria monocytogenes 10403S: enzymatic reactions outside pathways, EC 3.1

Source: 10403s_RastCyc

Reactions:
- a single stranded DNA + n H2O <=> a ribonucleoside 5'-monophosphate + n single-stranded oligodeoxyribonucleotide (EC 3.1.11.6; 3.1.11.6-RXN)
   enzyme: FIG000435: Exodeoxyribonuclease VII small subunit (EC 3.1.11.6), encoded by LMRG_00812
   enzyme: FIG000323: Exodeoxyribonuclease VII large subunit (EC 3.1.11.6), encoded by LMRG_00811
- a carboxylic ester + H2O => an alcohol + a carboxylate + H+ (EC 3.1.1.1; CARBOXYLESTERASE-RXN)
   enzyme: FIG001974: Carboxylesterase (EC 3.1.1.1), encoded by LMRG_01798, LMRG_01796
   enzyme: FIG002160: Carboxylesterase (EC 3.1.1.1), encoded by LMRG_00448
- a ribonucleoside 5'-monophosphate + H2O => a ribonucleoside + phosphate (EC 3.1.3.5; 5-NUCLEOTID-RXN)
   enzyme: 5'-nucleotidase (EC 3.1.3.5), encoded by LMRG_02379
- methylsalicylate + H2O <=> H+ + salicylate + methanol (EC 3.1.1.1; RXNQT-4366)
   enzyme: FIG002160: Carboxylesterase (EC 3.1.1.1), encoded by LMRG_00448
   enzyme: FIG001974: Carboxylesterase (EC 3.1.1.1), encoded by LMRG_01798, LMRG_01796
- an oligonucleotide + H2O <=> an oligonucleotide + a nucleoside 5'-monophosphate (EC 3.1.4.1; 3.1.4.1-RXN)
   enzyme: Alkaline phosphodiesterase I (EC 3.1.4.1) / Nucleotide pyrophosphatase (EC 3.6.1.9), encoded by LMRG_00870
- H2O + an acetic ester <=> an alcohol + acetate + H+ (EC 3.1.1.6; ACETYLESTERASE-RXN)
   enzyme: Esterase/lipase, encoded by LMRG_02359
   enzyme: Putative acetyl esterase YjcH (EC 3.1.1.-), encoded by LMRG_02077
- methyl indole-3-acetate + H2O <=> H+ + indole-3-acetate + methanol (EC 3.1.1.1; RXN-10711)
   enzyme: FIG001974: Carboxylesterase (EC 3.1.1.1), encoded by LMRG_01796, LMRG_01798
   enzyme: FIG002160: Carboxylesterase (EC 3.1.1.1), encoded by LMRG_00448
- RNase III mRNA processing substrate <=> RNase III processing product mRNA + 2 single-stranded RNA (EC 3.1.26.3; 3.1.26.3-RXN)
   enzyme: FIG000208: Ribonuclease III (EC 3.1.26.3), encoded by LMRG_00952
- an AP (apurinic or apyrimidinic) site created by glycosylic bond cleavage <=> AP site removed from DNA (EC 3.1.21.2; 3.1.21.2-RXN)
   enzyme: FIG000899: Endonuclease IV (EC 3.1.21.2), encoded by LMRG_00901
- S-(2-hydroxyacyl)glutathione + H2O <=> glutathione + a 2-hydroxy carboxylate (EC 3.1.2.6; RXN-7919)
   enzyme: Hydroxyacylglutathione hydrolase (EC 3.1.2.6), encoded by LMRG_01665
- H2O + 2-phosphoglycolate <=> glycolate + phosphate (EC 3.1.3.18; GPH-RXN)
   enzyme: Inorganic pyrophospatase PpaX (EC 3.1.3.18), encoded by LMRG_01767
- 1D-myo-inositol (4)-monophosphate + H2O <=> myo-inositol + phosphate (EC 3.1.3.25; RXN-10952)
   enzyme: FIG002332: Inositol-1-monophosphatase (EC 3.1.3.25), encoded by LMRG_00528
- a sugar phosphate + H2O <=> a sugar + phosphate (EC 3.1.3.23; SUGAR-PHOSPHATASE-RXN)
   enzyme: hydrolase, haloacid dehalogenase-like family, encoded by LMRG_02459
- a methyl jasmonate + H2O <=> a jasmonic acid + methanol + H+ (EC 3.1.1.1; RXN-10767)
   enzyme: FIG002160: Carboxylesterase (EC 3.1.1.1), encoded by LMRG_00448
   enzyme: FIG001974: Carboxylesterase (EC 3.1.1.1), encoded by LMRG_01798, LMRG_01796
- β-nicotinamide D-ribonucleotide + H2O <=> 1-(β-D ribofuranosyl)nicotinamide + phosphate (EC 3.1.3.5; RXN-5841)
   enzyme: 5'-nucleotidase (EC 3.1.3.5), encoded by LMRG_02379
- an aryl dialkyl phosphate + H2O <=> a dialkyl phosphate + a phenol (EC 3.1.8.1; ARYLDIALKYLPHOSPHATASE-RXN)
   enzyme: phosphotriesterase family protein, encoded by LMRG_02193
- an acyl-CoA + H2O => coenzyme A + a carboxylate + H+ (EC 3.1.2.20; ACYL-COA-HYDROLASE-RXN)
   enzyme: FIG008284: Acyl-CoA hydrolase (EC 3.1.2.20), encoded by LMRG_01093
- a 1-monoglyceride + H2O <=> a fatty acid + glycerol + H+ (EC 3.1.1.23; 3.1.1.23-RXN)
   enzyme: Lysophospholipase (EC 3.1.1.5); Monoglyceride lipase (EC 3.1.1.23); putative, encoded by LMRG_00707
- H2O + 1D-myo-inositol (1)-monophosphate => myo-inositol + phosphate (EC 3.1.3.25; RXN0-5408)
   enzyme: FIG002332: Inositol-1-monophosphatase (EC 3.1.3.25), encoded by LMRG_00528
- a tRNA precursor + H2O <=> a single-stranded oligoribonucleotide (EC 3.1.26.11; 3.1.26.11-RXN)
   enzyme: FIG000828: Ribonuclease Z (EC 3.1.26.11), encoded by LMRG_01124
- 1D-myo-inositol (5)-monophosphate + H2O <=> myo-inositol + phosphate (EC 3.1.3.25; RXN-10953)
   enzyme: FIG002332: Inositol-1-monophosphatase (EC 3.1.3.25), encoded by LMRG_00528
- DNAn <=> n nucleoside 5'-monophosphate (EC 3.1.11; RXN0-4961)
   enzyme: DNA polymerase X family, encoded by LMRG_00677
- L(or D)-O-phosphoserine + H2O + H+ <=> serine + phosphate (EC 3.1.3.3; PSERPHOSPHA-RXN)
   enzyme: Phosphoserine phosphatase RsbX, encoded by rsbX (LMRG_02320)
- H2O + dGTP <=> H+ + PPPi + deoxyguanosine (EC 3.1.5.1; DGTPTRIPHYDRO-RXN)
   enzyme: FIG023004: Deoxyguanosinetriphosphate triphosphohydrolase (EC 3.1.5.1), encoded by LMRG_02202, LMRG_02704, LMRG_00157
- AMP + H2O <=> adenosine + phosphate (EC 3.1.3.5; AMP-DEPHOSPHORYLATION-RXN)
   enzyme: 5'-nucleotidase (EC 3.1.3.5), encoded by LMRG_02379
- jasmonoyl-CoA + H2O <=> H+ + (+)-7-iso-jasmonate + coenzyme A (EC 3.1.2.20; RXN-10708)
   enzyme: FIG008284: Acyl-CoA hydrolase (EC 3.1.2.20), encoded by LMRG_01093
- 1D-myo-inositol (6)-monophosphate + H2O <=> myo-inositol + phosphate (EC 3.1.3.25; RXN-10954)
   enzyme: FIG002332: Inositol-1-monophosphatase (EC 3.1.3.25), encoded by LMRG_00528
- IMP + H2O <=> inosine + phosphate (EC 3.1.3.5; RXN-7607)
   enzyme: 5'-nucleotidase (EC 3.1.3.5), encoded by LMRG_02379
- a myo-inositol monophosphate + H2O <=> myo-inositol + phosphate (EC 3.1.3.25; RXN-10949)
   enzyme: FIG002332: Inositol-1-monophosphatase (EC 3.1.3.25), encoded by LMRG_00528
- ATP + DNAn <=> a double stranded DNA with 5'-terminal phosphate + ADP + phosphate (EC 3.1.21.3; 3.1.21.3-RXN)
   enzyme: Type I restriction-modification system, specificity subunit S (EC 3.1.21.3), encoded by LMRG_02577
- 5S rRNA precursor + 2 H2O <=> a mature 5S-rRNA + 2 oligonucleotide (EC 3.1.26.8; 3.1.26.8-RXN)
   enzyme: Ribonuclease M5 (EC 3.1.26.8), encoded by LMRG_02752
- a 2-acyl 1-lyso-phosphatidylcholine + H2O <=> a carboxylate + L-1-glycero-3-phosphocholine + H+ (EC 3.1.1.5; LYSOPHOSPHOLIPASE-RXN)
   enzyme: Lysophospholipase (EC 3.1.1.5); Monoglyceride lipase (EC 3.1.1.23); putative, encoded by LMRG_00707
- a RNA-DNA hybrid + H2O <=> DNA + n nucleoside 5'-monophosphate (EC 3.1.26.4; 3.1.26.4-RXN)
   enzyme: Ribonuclease HIII (EC 3.1.26.4), encoded by LMRG_00674
   enzyme: Ribonuclease HII, encoded by rnhB (LMRG_00723); evidence: computational
- DNA combined with exogenous DNA to form a recombinational junction <=> resolution of recombinational junction formation of two intact strands (EC 3.1.22.4; 3.1.22.4-RXN)
   enzyme: Putative Holliday junction resolvase (EC 3.1.-.-), encoded by LMRG_01468
- DNAn <=> DNAn + a nucleoside 5'-monophosphate (EC 3.1.11.2; 3.1.11.2-RXN)
   enzyme: FIG000065: Exodeoxyribonuclease III (EC 3.1.11.2), encoded by LMRG_02830
- AP site on DNA created by glycosylase in repair process <=> AP site removed from DNA (EC 3.1.21.2; RXN0-2582)
   enzyme: FIG000899: Endonuclease IV (EC 3.1.21.2), encoded by LMRG_00901
- H2O + an N-modified aminoacyl-[tRNA] <=> a tRNA + an N-modified amino acid (EC 3.1.1.29; AMINOCYL-TRNA-HYDROLASE-RXN)
   enzyme: Peptidyl-tRNA hydrolase (EC 3.1.1.29), encoded by LMRG_02635
   enzyme: peptidyl-tRNA hydrolase, encoded by LMRG_02259
- a [protein]-L-tyrosine phosphate + H2O <=> phosphate + a [protein]-L-tyrosine (EC 3.1.3.48; PROTEIN-TYROSINE-PHOSPHATASE-RXN)
   enzyme: FIG010537: Protein tyrosine phosphatase (EC 3.1.3.48), encoded by LMRG_00947
   enzyme: FIG059124: Low molecular weight protein tyrosine phosphatase (EC 3.1.3.48), encoded by LMRG_02037, LMRG_01707
   enzyme: FIG007779: Protein tyrosine phosphatase (EC 3.1.3.48), encoded by LMRG_01082
- H2O + a phosphoprotein => phosphate + a protein (EC 3.1.3.16; 3.1.3.16-RXN)
   enzyme: Serine phosphatase, encoded by rsbX (LMRG_02320), rsbU (LMRG_02316)
